Text mining of the figure suggests these Homo sapiens genes: CYP17A1, CYP19A1, CYP3A4, CYP1B1, CYP2D6, COMT, PGR, CYP2B6

Caption: Estrogen and Tamoxifen Metabolic Pathways depicted at the genomic level. The component reactions in the Estrogen (E) and Tamoxifen (TAM) metabolic pathways are depicted in terms of the genes encoding the responsible enzymes. (A) Estrogen Metabolic Pathway; (B) Tamoxifen Metabolic Pathway
Paper: Novel pathway analysis of genomic polymorphism-cancer risk interaction in the Breast Cancer Prevention Trial. Barbara K Dunn, et al. Int J Mol Epidemiol Genet. 2010;1(4):332-349. PMC2998292, Figure 1
Pathway figure: Estrogen and Tamoxifen Metabolic Pathways depicted at the genomic level
